Organism: Caldivirga maquilingensis (strain ATCC 700844 / DSM 13496 / JCM 10307 / IC-167)

Sub-pathway: 7,8-dihydroneopterin triphosphate from GTP
Step 1 of 1: GTP cyclohydrolase 1, gene folE (Cmaq_0521), UniProt A8MC60, EC 3.5.4.16
  GTP + H2O = 7,8-dihydroneopterin 3'-triphosphate + formate + H(+) [RHEA:17473]
  Evidence for the pathway: by sequence model

Pathway: 7,8-dihydroneopterin triphosphate biosynthesis (cofactor biosynthesis) in Caldivirga maquilingensis (strain ATCC 700844 / DSM 13496 / JCM 10307 / IC-167).
